Pathway figure: Interaction network of lysine-succinylated proteins in D
Paper: Succinyl-proteome profiling of Dendrobium officinale, an important traditional Chinese orchid herb, revealed involvement of succinylation in the glycolysis pathway. Shangguo Feng, et al. BMC Genomics. 2017;18:598. PMC5553593, F7
Text mining of the figure suggests these Homo sapiens genes: SEA, SET, C2

Caption: Interaction network of lysine-succinylated proteins in D. officinale. The lysine-succinylated proteins in the top four clusters are shown in red, light purple, cyan and yellow, respectively. Red indicates cluster ‘Glycolysis’, light purple indicates cluster ‘TCA Cycle’, cyan indicates cluster ‘Oxidative Phosphorylation’, yellow indicates cluster ‘Ribosome’ and blue indicates other lysine-succinylated proteins in D. officinale
